7-(4,6-di-tert-butylpyrimidin-2-yl)-3-(4-trifluoromethoxyphenyl)-5,6,7,8-tetrahydro(1,2,4)triazolo(4,3-a)pyrazine
Rattus norvegicus, Comparative Toxicogenomics Database, MeSH C000606936

Effects on cell and tissue processes:
- 7-(4,6-di-tert-butylpyrimidin-2-yl)-3-(4-trifluoromethoxyphenyl)-5,6,7,8-tetrahydro(1,2,4)triazolo(4,3-a)pyrazine results in decreased methionine-glyoxylate transaminase activity, in Intestines, Microsomes (PMID 25857225)
- 7-(4,6-di-tert-butylpyrimidin-2-yl)-3-(4-trifluoromethoxyphenyl)-5,6,7,8-tetrahydro(1,2,4)triazolo(4,3-a)pyrazine results in decreased methionine-glyoxylate transaminase activity, in Intestines (PMID 25857225)
